Folic Acid (part 22 of 43)
Mus musculus, Comparative Toxicogenomics Database, MeSH D005492

- [1,2-Dimethylhydrazine co-treated with Folic Acid] results in decreased expression of MAPK1IP1 mRNA (PMID 22206623)
- Folic Acid inhibits the reaction [1,2-Dimethylhydrazine results in increased expression of MAPK3 mRNA] (PMID 22206623)
- Folic Acid inhibits the reaction [Lipopolysaccharides results in increased phosphorylation of MAPK3 protein] (PMID 21528358)
- [Methionine deficiency co-treated with Choline deficiency co-treated with Folic Acid deficiency] results in decreased methylation of MAPK4 gene (PMID 20938992)
- Folic Acid inhibits the reaction [lipopolysaccharide, E coli O55-B5 results in decreased phosphorylation of MAPK8 protein] (PMID 27738387)
- Folic Acid inhibits the reaction [Lipopolysaccharides results in increased phosphorylation of MAPK8 protein] (PMID 21528358)
- Folic Acid inhibits the reaction [sodium arsenite results in increased phosphorylation of and affects the localization of MAPK8 protein] (PMID 39720976)
- [pyrazolanthrone co-treated with 6,7-dimethyl-2-(2E)-3-(1-methyl-2-phenyl-1H-pyrrolo(2,3-b)pyridin-3-yl-prop-2-enoyl)-1,2,3,4-tetrahydroisoquinoline hydrochloride] inhibits the reaction [Folic Acid results in increased phosphorylation of MAPK8 protein] (PMID 31447676)
- pyrazolanthrone inhibits the reaction [Folic Acid results in increased phosphorylation of MAPK8 protein] (PMID 31447676)
- [Methionine deficiency co-treated with Choline deficiency co-treated with Folic Acid deficiency] results in increased expression of MAPK8IP1 mRNA (PMID 20938992)
- [Methionine deficiency co-treated with Choline deficiency co-treated with Folic Acid deficiency] results in decreased methylation of MAPK9 gene (PMID 20938992)
- [1,2-Dimethylhydrazine co-treated with Folic Acid] results in increased expression of MAPKAPK2 mRNA (PMID 22206623)
- [1,2-Dimethylhydrazine co-treated with Folic Acid] results in decreased expression of MAPRE1 mRNA (PMID 22206623)
- [1,2-Dimethylhydrazine co-treated with Folic Acid] results in increased expression of MAPRE3 mRNA (PMID 22206623)
- Folic Acid inhibits the reaction [Streptozocin results in increased phosphorylation of MAPT protein] (PMID 28422052)
- [1,2-Dimethylhydrazine co-treated with Folic Acid] results in decreased expression of MARCHF5 mRNA (PMID 22206623)
- [1,2-Dimethylhydrazine co-treated with Folic Acid] results in decreased expression of MARCHF8 mRNA (PMID 22206623)
- [1,2-Dimethylhydrazine co-treated with Folic Acid] results in decreased expression of MARCKS mRNA (PMID 22206623)
- [Methionine deficiency co-treated with Choline deficiency co-treated with Folic Acid deficiency] results in increased expression of MARCKS mRNA (PMID 20938992)
- Folic Acid inhibits the reaction [1,2-Dimethylhydrazine results in increased expression of MARCKSL1 mRNA] (PMID 22206623)
- [Methionine deficiency co-treated with Choline deficiency co-treated with Folic Acid deficiency] results in increased methylation of MARK1 gene (PMID 20938992)
- Folic Acid inhibits the reaction [1,2-Dimethylhydrazine results in increased expression of MARK3 mRNA] (PMID 22206623)
- [1,2-Dimethylhydrazine co-treated with Folic Acid] results in decreased expression of MARK4 mRNA (PMID 22206623)
- [Methionine deficiency co-treated with Choline deficiency co-treated with Folic Acid deficiency] results in decreased methylation of MARS1 gene (PMID 20938992)
- [Methionine deficiency co-treated with Choline deficiency co-treated with Folic Acid deficiency] results in decreased methylation of MARS2 gene (PMID 20938992)
- [1,2-Dimethylhydrazine co-treated with Folic Acid] results in decreased expression of MARVELD3 mRNA (PMID 22206623)
- [Methionine deficiency co-treated with Choline deficiency co-treated with Folic Acid deficiency] results in increased expression of MARVELD3 mRNA (PMID 20938992)
- [Methionine deficiency co-treated with Choline deficiency co-treated with Folic Acid deficiency] results in increased expression of MAS1 mRNA (PMID 20938992)
- [Methionine deficiency co-treated with Choline deficiency co-treated with Folic Acid deficiency] results in decreased expression of MASP1 mRNA (PMID 20938992)
- [1,2-Dimethylhydrazine co-treated with Folic Acid] results in decreased expression of MAST2 mRNA (PMID 22206623)
- [Choline deficiency co-treated with Folic Acid deficiency] affects the expression of MAT1A mRNA (PMID 23439872)
- [1,2-Dimethylhydrazine co-treated with Folic Acid] results in decreased expression of MAT2A mRNA (PMID 22206623)
- [Methionine deficiency co-treated with Choline deficiency co-treated with Folic Acid deficiency] results in increased expression of MAT2A mRNA (PMID 20938992)
- Folic Acid inhibits the reaction [1,2-Dimethylhydrazine results in decreased expression of MAT2B mRNA] (PMID 22206623)
- [Methionine deficiency co-treated with Choline deficiency co-treated with Folic Acid deficiency] results in increased expression of MATK mRNA (PMID 20938992)
- [Methionine deficiency co-treated with Choline deficiency co-treated with Folic Acid deficiency] results in increased expression of MATN2 mRNA (PMID 20938992)
- [1,2-Dimethylhydrazine co-treated with Folic Acid] results in decreased expression of MAVS mRNA (PMID 22206623)
- [1,2-Dimethylhydrazine co-treated with Folic Acid] results in decreased expression of MBD1 mRNA (PMID 22206623)
- [Methionine deficiency co-treated with Choline deficiency co-treated with Folic Acid deficiency] results in decreased expression of MBD1 mRNA (PMID 20938992)
- Folic Acid inhibits the reaction [1,2-Dimethylhydrazine results in increased expression of MBD2 mRNA] (PMID 22206623)
- [Methionine deficiency co-treated with Choline deficiency co-treated with Folic Acid deficiency] results in decreased methylation of MBD2 gene (PMID 20938992)
- Decitabine promotes the reaction [Folic Acid results in increased expression of MBD4 protein] (PMID 39617304)
- trichostatin A inhibits the reaction [Folic Acid results in increased expression of MBD4 protein] (PMID 39617304)
- [1,2-Dimethylhydrazine co-treated with Folic Acid] results in decreased expression of MBNL1 mRNA (PMID 22206623)
- [1,2-Dimethylhydrazine co-treated with Folic Acid] results in decreased expression of MBNL2 mRNA (PMID 22206623)
- [Methionine deficiency co-treated with Choline deficiency co-treated with Folic Acid deficiency] results in decreased methylation of MBNL3 gene (PMID 20938992)
- [1,2-Dimethylhydrazine co-treated with Folic Acid] results in decreased expression of MBOAT1 mRNA (PMID 22206623)
- [Methionine deficiency co-treated with Choline deficiency co-treated with Folic Acid deficiency] results in increased expression of MBOAT1 mRNA (PMID 20938992)
- [Methionine deficiency co-treated with Choline deficiency co-treated with Folic Acid deficiency] results in increased expression of MBOAT2 mRNA (PMID 20938992)
- Folic Acid inhibits the reaction [1,2-Dimethylhydrazine results in increased expression of MBOAT7 mRNA] (PMID 22206623)
- [Methionine deficiency co-treated with Choline deficiency co-treated with Folic Acid deficiency] results in decreased methylation of MBOAT7 gene (PMID 20938992)
- [1,2-Dimethylhydrazine co-treated with Folic Acid] results in decreased expression of MBP mRNA (PMID 22206623)
- [Methionine deficiency co-treated with Choline deficiency co-treated with Folic Acid deficiency] results in increased expression of MBP mRNA (PMID 20938992)
- [Methionine deficiency co-treated with Choline deficiency co-treated with Folic Acid deficiency] results in increased methylation of MCAM gene (PMID 20938992)
- [Methionine deficiency co-treated with Choline deficiency co-treated with Folic Acid deficiency] results in decreased methylation of MCC gene (PMID 20938992)
- [1,2-Dimethylhydrazine co-treated with Folic Acid] results in decreased expression of MCCC1 mRNA (PMID 22206623)
- [Methionine deficiency co-treated with Choline deficiency co-treated with Folic Acid deficiency] results in decreased expression of MCCC2 mRNA (PMID 20938992)
- [1,2-Dimethylhydrazine co-treated with Folic Acid] results in decreased expression of MCL1 mRNA (PMID 22206623)
- [1,2-Dimethylhydrazine co-treated with Folic Acid] results in decreased expression of MCM10 mRNA (PMID 22206623)
- [Methionine deficiency co-treated with Choline deficiency co-treated with Folic Acid deficiency] results in increased expression of MCM2 mRNA (PMID 20938992)
- [1,2-Dimethylhydrazine co-treated with Folic Acid] results in decreased expression of MCM4 mRNA (PMID 22206623)
- [Methionine co-treated with Choline co-treated with Folic Acid co-treated with Betaine co-treated with Vitamin B 12 co-treated with Zinc co-treated with Phenobarbital] results in increased expression of MCM5 mRNA (PMID 33549593)
- [1,2-Dimethylhydrazine co-treated with Folic Acid] results in decreased expression of MCM6 mRNA (PMID 22206623)
- [Methionine co-treated with Choline co-treated with Folic Acid co-treated with Betaine co-treated with Vitamin B 12 co-treated with Zinc co-treated with Phenobarbital] results in increased expression of MCM6 mRNA (PMID 33549593)
- [Methionine deficiency co-treated with Choline deficiency co-treated with Folic Acid deficiency] results in increased expression of MCM6 mRNA (PMID 20938992)
- [1,2-Dimethylhydrazine co-treated with Folic Acid] results in decreased expression of MCM7 mRNA (PMID 22206623)
- [Methionine deficiency co-treated with Choline deficiency co-treated with Folic Acid deficiency] results in increased methylation of MCM7 gene (PMID 20938992)
- [1,2-Dimethylhydrazine co-treated with Folic Acid] results in decreased expression of MCMBP mRNA (PMID 22206623)
- [Methionine deficiency co-treated with Choline deficiency co-treated with Folic Acid deficiency] results in increased expression of MCOLN2 mRNA (PMID 20938992)
- [Methionine deficiency co-treated with Choline deficiency co-treated with Folic Acid deficiency] results in decreased expression of MCPH1 mRNA (PMID 20938992)
- [1,2-Dimethylhydrazine co-treated with Folic Acid] results in decreased expression of MCRIP2 mRNA (PMID 22206623)
- [1,2-Dimethylhydrazine co-treated with Folic Acid] results in decreased expression of MCTS1 mRNA (PMID 22206623)
- [1,2-Dimethylhydrazine co-treated with Folic Acid] results in decreased expression of MCTS2 mRNA (PMID 22206623)
- [Methionine deficiency co-treated with Choline deficiency co-treated with Folic Acid deficiency] results in increased methylation of MCU gene (PMID 20938992)
- [Methionine deficiency co-treated with Choline deficiency co-treated with Folic Acid deficiency] results in increased expression of MCUB mRNA (PMID 20938992)
- [1,2-Dimethylhydrazine co-treated with Folic Acid] results in decreased expression of MCUR1 mRNA (PMID 22206623)
- [1,2-Dimethylhydrazine co-treated with Folic Acid] results in increased expression of MDFIC mRNA (PMID 22206623)
- [Methionine deficiency co-treated with Choline deficiency co-treated with Folic Acid deficiency] results in increased expression of MDFIC mRNA (PMID 20938992)
- [Methionine deficiency co-treated with Choline deficiency co-treated with Folic Acid deficiency] results in increased methylation of MDGA2 gene (PMID 20938992)
- [1,2-Dimethylhydrazine co-treated with Folic Acid] results in decreased expression of MDH1 mRNA (PMID 22206623)
- [Methionine deficiency co-treated with Choline deficiency co-treated with Folic Acid deficiency] results in increased expression of MDH1B mRNA (PMID 20938992)
- [1,2-Dimethylhydrazine co-treated with Folic Acid] results in decreased expression of MDH2 mRNA (PMID 22206623)
- [Methionine deficiency co-treated with Choline deficiency co-treated with Folic Acid deficiency] results in increased expression of MDK mRNA (PMID 20938992)
- [Methionine deficiency co-treated with Choline deficiency co-treated with Folic Acid deficiency] results in increased expression of MDM1 mRNA (PMID 20938992)
- [1,2-Dimethylhydrazine co-treated with Folic Acid] results in increased expression of MDM2 mRNA (PMID 22206623)
- [Methionine deficiency co-treated with Choline deficiency co-treated with Folic Acid deficiency] results in increased methylation of MDM2 gene (PMID 20938992)
- [1,2-Dimethylhydrazine co-treated with Folic Acid] results in decreased expression of MDP1 mRNA (PMID 22206623)
- [1,2-Dimethylhydrazine co-treated with Folic Acid] results in decreased expression of ME1 mRNA (PMID 22206623)
- [1,2-Dimethylhydrazine co-treated with Folic Acid] results in decreased expression of ME2 mRNA (PMID 22206623)
- [Methionine deficiency co-treated with Choline deficiency co-treated with Folic Acid deficiency] results in decreased methylation of and results in increased expression of ME2 (PMID 20938992)
- [Methionine deficiency co-treated with Choline deficiency co-treated with Folic Acid deficiency] results in decreased methylation of ME2 gene (PMID 20938992)
- [Methionine deficiency co-treated with Choline deficiency co-treated with Folic Acid deficiency] results in increased expression of ME2 mRNA (PMID 20938992)
- [1,2-Dimethylhydrazine co-treated with Folic Acid] results in decreased expression of MEA1 mRNA (PMID 22206623)
- [1,2-Dimethylhydrazine co-treated with Folic Acid] results in decreased expression of MEAF6 mRNA (PMID 22206623)
- [1,2-Dimethylhydrazine co-treated with Folic Acid] results in decreased expression of MED1 mRNA (PMID 22206623)
- [1,2-Dimethylhydrazine co-treated with Folic Acid] results in decreased expression of MED10 mRNA (PMID 22206623)
- [Methionine deficiency co-treated with Choline deficiency co-treated with Folic Acid deficiency] results in decreased methylation of MED10 gene (PMID 20938992)
- [1,2-Dimethylhydrazine co-treated with Folic Acid] results in decreased expression of MED11 mRNA (PMID 22206623)
- Folic Acid inhibits the reaction [1,2-Dimethylhydrazine results in increased expression of MED12 mRNA] (PMID 22206623)
- [1,2-Dimethylhydrazine co-treated with Folic Acid] results in decreased expression of MED14 mRNA (PMID 22206623)
- [Methionine deficiency co-treated with Choline deficiency co-treated with Folic Acid deficiency] results in decreased methylation of MED14 gene (PMID 20938992)
- [1,2-Dimethylhydrazine co-treated with Folic Acid] results in increased expression of MED16 mRNA (PMID 22206623)
- [1,2-Dimethylhydrazine co-treated with Folic Acid] results in increased expression of MED18 mRNA (PMID 22206623)
- [1,2-Dimethylhydrazine co-treated with Folic Acid] results in decreased expression of MED20 mRNA (PMID 22206623)
- [1,2-Dimethylhydrazine co-treated with Folic Acid] results in decreased expression of MED21 mRNA (PMID 22206623)
- [1,2-Dimethylhydrazine co-treated with Folic Acid] results in decreased expression of MED22 mRNA (PMID 22206623)
- [1,2-Dimethylhydrazine co-treated with Folic Acid] results in decreased expression of MED24 mRNA (PMID 22206623)
- [Methionine deficiency co-treated with Choline deficiency co-treated with Folic Acid deficiency] results in decreased expression of MED25 mRNA (PMID 20938992)
- [1,2-Dimethylhydrazine co-treated with Folic Acid] results in decreased expression of MED26 mRNA (PMID 22206623)
- Folic Acid inhibits the reaction [1,2-Dimethylhydrazine results in increased expression of MED27 mRNA] (PMID 22206623)
- [Methionine deficiency co-treated with Choline deficiency co-treated with Folic Acid deficiency] results in increased methylation of MED27 gene (PMID 20938992)
- [1,2-Dimethylhydrazine co-treated with Folic Acid] results in decreased expression of MED30 mRNA (PMID 22206623)
- [1,2-Dimethylhydrazine co-treated with Folic Acid] results in decreased expression of MED31 mRNA (PMID 22206623)
- [1,2-Dimethylhydrazine co-treated with Folic Acid] results in decreased expression of MED4 mRNA (PMID 22206623)
- [1,2-Dimethylhydrazine co-treated with Folic Acid] results in decreased expression of MED6 mRNA (PMID 22206623)
- [1,2-Dimethylhydrazine co-treated with Folic Acid] results in decreased expression of MED7 mRNA (PMID 22206623)
- [1,2-Dimethylhydrazine co-treated with Folic Acid] results in decreased expression of MED9 mRNA (PMID 22206623)
- [Methionine deficiency co-treated with Choline deficiency co-treated with Folic Acid deficiency] results in increased methylation of MEF2A gene (PMID 20938992)
- Folic Acid inhibits the reaction [1,2-Dimethylhydrazine results in increased expression of MEG3 mRNA] (PMID 22206623)
- [Methionine deficiency co-treated with Choline deficiency co-treated with Folic Acid deficiency] results in increased expression of MEG3 mRNA (PMID 20938992)
- [Methionine deficiency co-treated with Choline deficiency co-treated with Folic Acid deficiency] results in decreased methylation of MEIS1 gene (PMID 20938992)
- [Methionine deficiency co-treated with Choline deficiency co-treated with Folic Acid deficiency] results in increased expression of MEIS1 mRNA (PMID 20938992)
- [Methionine deficiency co-treated with Choline deficiency co-treated with Folic Acid deficiency] results in increased expression of MEIS3 mRNA (PMID 20938992)
- [Methionine deficiency co-treated with Choline deficiency co-treated with Folic Acid deficiency] results in increased expression of MELK mRNA (PMID 20938992)
- [Methionine deficiency co-treated with Choline deficiency co-treated with Folic Acid deficiency] results in increased expression of MELTF mRNA (PMID 20938992)
- [Methionine deficiency co-treated with Choline deficiency co-treated with Folic Acid deficiency] results in increased expression of MEOX1 mRNA (PMID 20938992)
- [1,2-Dimethylhydrazine co-treated with Folic Acid] results in decreased expression of MEP1A mRNA (PMID 22206623)
- [Methionine deficiency co-treated with Choline deficiency co-treated with Folic Acid deficiency] results in increased expression of MEP1A mRNA (PMID 20938992)
- Folic Acid inhibits the reaction [1,2-Dimethylhydrazine results in decreased expression of MEP1B mRNA] (PMID 22206623)
- [1,2-Dimethylhydrazine co-treated with Folic Acid] results in increased expression of MEPCE mRNA (PMID 22206623)
- [Methionine deficiency co-treated with Choline deficiency co-treated with Folic Acid deficiency] results in decreased methylation of and results in increased expression of MESP1 (PMID 20938992)
- [Methionine deficiency co-treated with Choline deficiency co-treated with Folic Acid deficiency] results in decreased methylation of MESP1 gene (PMID 20938992)
- [Methionine deficiency co-treated with Choline deficiency co-treated with Folic Acid deficiency] results in increased expression of MESP1 mRNA (PMID 20938992)
- [Folic Acid co-treated with sodium arsenite] results in decreased methylation of MEST mRNA (PMID 22959928)
- Folic Acid inhibits the reaction [Testosterone results in increased expression of MET mRNA] (PMID 11139396)
- [Methionine deficiency co-treated with Choline deficiency co-treated with Folic Acid deficiency] results in decreased expression of MET mRNA (PMID 20938992)
- Testosterone inhibits the reaction [Folic Acid results in increased expression of MET mRNA] (PMID 11139396)
- Folic Acid inhibits the reaction [1,2-Dimethylhydrazine results in increased expression of METAP1 mRNA] (PMID 22206623)
- [1,2-Dimethylhydrazine co-treated with Folic Acid] results in decreased expression of METAP2 mRNA (PMID 22206623)
- Folic Acid inhibits the reaction [1,2-Dimethylhydrazine results in increased expression of METRN mRNA] (PMID 22206623)
- [1,2-Dimethylhydrazine co-treated with Folic Acid] results in decreased expression of METRNL mRNA (PMID 22206623)
- [1,2-Dimethylhydrazine co-treated with Folic Acid] results in decreased expression of METTL15 mRNA (PMID 22206623)
- [1,2-Dimethylhydrazine co-treated with Folic Acid] results in increased expression of METTL18 mRNA (PMID 22206623)
- [Methionine deficiency co-treated with Choline deficiency co-treated with Folic Acid deficiency] results in increased methylation of METTL2 gene (PMID 20938992)
- [1,2-Dimethylhydrazine co-treated with Folic Acid] results in decreased expression of METTL23 mRNA (PMID 22206623)
- [1,2-Dimethylhydrazine co-treated with Folic Acid] results in decreased expression of METTL26 mRNA (PMID 22206623)
- [1,2-Dimethylhydrazine co-treated with Folic Acid] results in decreased expression of METTL27 mRNA (PMID 22206623)
- [Methionine deficiency co-treated with Choline deficiency co-treated with Folic Acid deficiency] results in decreased methylation of METTL27 gene (PMID 20938992)
- Folic Acid inhibits the reaction [1,2-Dimethylhydrazine results in increased expression of METTL3 mRNA] (PMID 22206623)
- [Methionine deficiency co-treated with Choline deficiency co-treated with Folic Acid deficiency] results in decreased methylation of METTL3 gene (PMID 20938992)
- [Methionine deficiency co-treated with Choline deficiency co-treated with Folic Acid deficiency] results in decreased methylation of METTL5 gene (PMID 20938992)
- [Methionine deficiency co-treated with Choline deficiency co-treated with Folic Acid deficiency] results in decreased methylation of METTL6 gene (PMID 20938992)
- [1,2-Dimethylhydrazine co-treated with Folic Acid] results in decreased expression of METTL9 mRNA (PMID 22206623)
- [Methionine deficiency co-treated with Choline deficiency co-treated with Folic Acid deficiency] results in decreased methylation of METTL9 gene (PMID 20938992)
- [1,2-Dimethylhydrazine co-treated with Folic Acid] results in decreased expression of MFAP1A mRNA (PMID 22206623)
- [Methionine deficiency co-treated with Choline deficiency co-treated with Folic Acid deficiency] results in increased expression of MFAP2 mRNA (PMID 20938992)
- [1,2-Dimethylhydrazine co-treated with Folic Acid] results in increased expression of MFAP4 mRNA (PMID 22206623)
- [Methionine deficiency co-treated with Choline deficiency co-treated with Folic Acid deficiency] results in increased expression of MFGE8 mRNA (PMID 20938992)
- [Methionine deficiency co-treated with Choline deficiency co-treated with Folic Acid deficiency] results in decreased expression of MFHAS1 mRNA (PMID 20938992)
- [1,2-Dimethylhydrazine co-treated with Folic Acid] results in decreased expression of MFN2 mRNA (PMID 22206623)
- [1,2-Dimethylhydrazine co-treated with Folic Acid] results in decreased expression of MFSD10 mRNA (PMID 22206623)
- [1,2-Dimethylhydrazine co-treated with Folic Acid] results in decreased expression of MFSD13A mRNA (PMID 22206623)
- [1,2-Dimethylhydrazine co-treated with Folic Acid] results in decreased expression of MFSD14B mRNA (PMID 22206623)
- [Methionine deficiency co-treated with Choline deficiency co-treated with Folic Acid deficiency] results in increased expression of MFSD2 mRNA (PMID 20938992)
- [1,2-Dimethylhydrazine co-treated with Folic Acid] results in decreased expression of MFSD4A mRNA (PMID 22206623)
- Folic Acid inhibits the reaction [1,2-Dimethylhydrazine results in increased expression of MFSD5 mRNA] (PMID 22206623)
- [Methionine deficiency co-treated with Choline deficiency co-treated with Folic Acid deficiency] results in decreased expression of MGAM mRNA (PMID 20938992)
- [1,2-Dimethylhydrazine co-treated with Folic Acid] results in decreased expression of MGAT2 mRNA (PMID 22206623)
- [Methionine deficiency co-treated with Choline deficiency co-treated with Folic Acid deficiency] results in decreased expression of MGLL mRNA (PMID 20938992)
- Folic Acid inhibits the reaction [1,2-Dimethylhydrazine results in increased expression of MGP mRNA] (PMID 22206623)
- [1,2-Dimethylhydrazine co-treated with Folic Acid] results in decreased expression of MGST1 mRNA (PMID 22206623)
- [1,2-Dimethylhydrazine co-treated with Folic Acid] results in decreased expression of MGST2 mRNA (PMID 22206623)
- [Choline deficiency co-treated with Folic Acid deficiency co-treated with Methionine deficiency] results in increased expression of MGST2 mRNA (PMID 29127188)
- [Methionine deficiency co-treated with Choline deficiency co-treated with Folic Acid deficiency] results in increased expression of MGST2 mRNA (PMID 20938992)
- [1,2-Dimethylhydrazine co-treated with Folic Acid] results in decreased expression of MGST3 mRNA (PMID 22206623)
- [Methionine deficiency co-treated with Choline deficiency co-treated with Folic Acid deficiency] results in increased expression of MIA mRNA (PMID 20938992)
- [1,2-Dimethylhydrazine co-treated with Folic Acid] results in increased expression of MIA2 mRNA (PMID 22206623)
- [Methionine deficiency co-treated with Choline deficiency co-treated with Folic Acid deficiency] results in decreased expression of MIA2 mRNA (PMID 20938992)
- [Methionine deficiency co-treated with Choline deficiency co-treated with Folic Acid deficiency] results in decreased methylation of MIB1 gene (PMID 20938992)
- [1,2-Dimethylhydrazine co-treated with Folic Acid] results in increased expression of MIB2 mRNA (PMID 22206623)
- [Methionine deficiency co-treated with Choline deficiency co-treated with Folic Acid deficiency] results in decreased methylation of MIB2 gene (PMID 20938992)
- [Methionine co-treated with Choline co-treated with Folic Acid co-treated with Betaine co-treated with Vitamin B 12 co-treated with Zinc co-treated with Phenobarbital] results in increased expression of MICAL1 mRNA (PMID 33549593)
- [Methionine deficiency co-treated with Choline deficiency co-treated with Folic Acid deficiency] results in increased expression of MICAL1 mRNA (PMID 20938992)
- [Methionine deficiency co-treated with Choline deficiency co-treated with Folic Acid deficiency] results in decreased expression of MICAL2 mRNA (PMID 20938992)
- [1,2-Dimethylhydrazine co-treated with Folic Acid] results in increased expression of MICALL1 mRNA (PMID 22206623)
- [Methionine deficiency co-treated with Choline deficiency co-treated with Folic Acid deficiency] results in increased expression of MICALL1 mRNA (PMID 20938992)
- Folic Acid inhibits the reaction [1,2-Dimethylhydrazine results in increased expression of MICALL2 mRNA] (PMID 22206623)
- [1,2-Dimethylhydrazine co-treated with Folic Acid] results in decreased expression of MICOS10 mRNA (PMID 22206623)
- [1,2-Dimethylhydrazine co-treated with Folic Acid] results in decreased expression of MICOS13 mRNA (PMID 22206623)
- [1,2-Dimethylhydrazine co-treated with Folic Acid] results in increased expression of MICU1 mRNA (PMID 22206623)
- [Methionine deficiency co-treated with Choline deficiency co-treated with Folic Acid deficiency] results in increased methylation of MID1IP1 gene (PMID 20938992)
- [1,2-Dimethylhydrazine co-treated with Folic Acid] results in decreased expression of MIDN mRNA (PMID 22206623)
- [Methionine deficiency co-treated with Choline deficiency co-treated with Folic Acid deficiency] results in decreased expression of MIEF2 mRNA (PMID 20938992)
- [1,2-Dimethylhydrazine co-treated with Folic Acid] results in decreased expression of MIEN1 mRNA (PMID 22206623)
- [Methionine deficiency co-treated with Choline deficiency co-treated with Folic Acid deficiency] results in increased methylation of MIER3 gene (PMID 20938992)
- [Methionine deficiency co-treated with Choline deficiency co-treated with Folic Acid deficiency] results in increased expression of MILL2 mRNA (PMID 20938992)
- [1,2-Dimethylhydrazine co-treated with Folic Acid] results in increased expression of MINDY1 mRNA (PMID 22206623)
- [1,2-Dimethylhydrazine co-treated with Folic Acid] results in decreased expression of MINDY2 mRNA (PMID 22206623)
- [1,2-Dimethylhydrazine co-treated with Folic Acid] results in decreased expression of MINDY3 mRNA (PMID 22206623)
- [1,2-Dimethylhydrazine co-treated with Folic Acid] results in increased expression of MINK1 mRNA (PMID 22206623)
- [Methionine deficiency co-treated with Choline deficiency co-treated with Folic Acid deficiency] results in increased methylation of MINK1 gene (PMID 20938992)
- [1,2-Dimethylhydrazine co-treated with Folic Acid] results in decreased expression of MINPP1 mRNA (PMID 22206623)
- [Methionine deficiency co-treated with Choline deficiency co-treated with Folic Acid deficiency] results in increased expression of MINPP1 mRNA (PMID 20938992)
- [Methionine deficiency co-treated with Choline deficiency co-treated with Folic Acid deficiency] results in increased expression of MIOX mRNA (PMID 20938992)
- [Methionine deficiency co-treated with Choline deficiency co-treated with Folic Acid deficiency] results in decreased expression of MIR101A mRNA (PMID 20548288)
- [Methionine deficiency co-treated with Choline deficiency co-treated with Folic Acid deficiency] results in decreased expression of MIR101B mRNA (PMID 20548288)
- [Methionine deficiency co-treated with Choline deficiency co-treated with Folic Acid deficiency] results in decreased expression of MIR107 mRNA (PMID 20548288)
- Folic Acid inhibits the reaction [Ethanol results in increased expression of MIR10A mRNA] (PMID 19091803)
- [Methionine deficiency co-treated with Choline deficiency co-treated with Folic Acid deficiency] results in decreased expression of MIR122 mRNA (PMID 20548288)
- [Methionine deficiency co-treated with Choline deficiency co-treated with Folic Acid deficiency] results in increased expression of MIR1224 mRNA (PMID 20548288)
- [Methionine deficiency co-treated with Choline deficiency co-treated with Folic Acid deficiency] results in decreased expression of MIR130A mRNA (PMID 20548288)
- [Methionine deficiency co-treated with Choline deficiency co-treated with Folic Acid deficiency] results in increased expression of MIR134 mRNA (PMID 20548288)
- [Methionine deficiency co-treated with Choline deficiency co-treated with Folic Acid deficiency] results in decreased expression of MIR137 mRNA (PMID 20548288)
- [Vitamin B 12 co-treated with Folic Acid] inhibits the reaction [sodium arsenite results in decreased expression of MIR142] (PMID 37301390)
- [Methionine deficiency co-treated with Choline deficiency co-treated with Folic Acid deficiency] results in decreased expression of MIR151 mRNA (PMID 20548288)
